# RSK group

Organism: Homo sapiens
Source: Phospho.ELM

Substrates and sites (18):
- BAD (BCL2 associated agonist of cell death): S75 GAVEIRSRHSSYPAGTEDDEG; S99 EPSPFRGRSRSAPPNLWAAQR; PMID 14678993, 10558990
- CDKN1B (cyclin dependent kinase inhibitor 1B): T198 PKKPGLRRRQT; PMID 14504289
- CREB1 (cAMP responsive element binding protein 1): S133 KRREILSRRPSYRKILNDLSS; PMID 9687510
- DAPK1 (death associated protein kinase 1): S289 DTQQALSRKASAVNMEKFKKF; PMID 16213824
- EEF2K (eukaryotic elongation factor 2 kinase): S366 KCGSPRVRTLSGSRPPLLRPL; PMID 11500364
- ESR1 (estrogen receptor 1): S118 LMLLHPPPQLSPFLQPHGQQV; S167 RRQGGRERLASTNDKGSMAME; PMID 7838153, 11432835
- FLNA (filamin A): S2152 ESITRRRRAPSVANVGSHCDL; PMID 15024089
- FOS (Fos proto-oncogene, AP-1 transcription factor subunit): S362 PSCAAAHRKGSSSNEPSSDSL; PMID 8248197
- GMFB (glia maturation factor beta): T27 KLRKFRFRKETNNAAIIMKID; PMID 9030586
- GSK3B (glycogen synthase kinase 3 beta): S9 MSGRPRTTSFAESCKPVQQ; PMID 16039586
- NFATC4 (nuclear factor of activated T cells 4): S676 FYVSNGRRKRSPTQSFRFLPV; PMID 15657420
- RPS6 (ribosomal protein S6): S235 QEQIAKRRRLSSLRASTSKSE; S236 EQIAKRRRLSSLRASTSKSES; PMID 17360704
- RPS6KA1 (ribosomal protein S6 kinase A1): S221 EAIDHEKKAYSFCGTVEYMAP; PMID 7642538
- RPTOR (regulatory associated protein of MTOR complex 1): S719 RDSPCTPRLRSVSSYGNIRAV; S722 PCTPRLRSVSSYGNIRAVATA; PMID 18722121
- SLC9A1 (solute carrier family 9 member A1): S703 SPTMSRARIGSDPLAYEPKED; PMID 10400637
- SRF (serum response factor): S103 AERRGLKRSLSEMEIGMVVGG; PMID 8413226
- STK11 (serine/threonine kinase 11): S428 CSASSKIRRLSACKQQ; PMID 11297520
- TSC2 (TSC complex subunit 2): S1798 YEVGQRKRLISSVEDFTEFV; PMID 15342917
